Candidate Homo sapiens genes, from OCR of the figure and alias matching: MPL, TLR1, TLR2, TLR5, TLR4, MYD88, TLR3, TLR9, TLR7, TLR8, IL1B, CCL2, CD86, CD80

Caption: TLR-activating adjuvants and the induced signalling pathway. Cell surface TLRs (TLR1, TLR2, TLR4, TLR5, TLR6) and intracellular (endosomal) TLRs (TLR3, TLR7, TLR8, TLR9) are the targets of the illustrated adjuvants. Upon binding of the appropriate adjuvant by the LRR domain, TLRs recruit TIR domain-containing adaptor proteins like MyD88 and TRIF, which activate NF-κB signalling, MAP kinases (not shown) and IRFs) (e.g., IRF3, IRF7 mediated type I IFN responses). This initiates the expression of pro-inflammatory cytokines such as TNF-α, IL-6, IFN-γ or the type I interferons IFN-α and IFN-β. The TIR domain-containing adapter proteins in the figure are colour-coded to show whether the signalling of each TLR is MyD88- or TRIF-dependent. Abbreviations: TLR (Toll-like receptor), LRR (leucine-rich repeat), TIR (Toll-Interleukin receptor), MyD88 (myeloid differentiation factor 88), TRIF (TIR domain-containing adaptor protein inducing IFNβ), NF-κB (nuclear factor kappa-light-chain-enhancer of activated B cells), MAP (mitogen-activated protein), IRF (Interferon Regulatory Factor), IFN (Interferon), TNF-α (tumour necrosis factor-alpha), IL (Interleukin); Created with BioRender.com.
Paper: TLR Agonists as Vaccine Adjuvants Targeting Cancer and Infectious Diseases. Marina Luchner, et al. Pharmaceutics. 2021 Feb;13(2):142. PMC7911620, Figure 1
Pathway figure: TLR-activating adjuvants and the induced signalling pathway
